MNXR111841: R08286

Reaction: chloroacetaldehyde (MNXM1816) + Dechloroethylcyclophosphamide (MNXM7265) = ifosfamide (MNXM5790)
Not balanced or not checked.
Compounds:
- chloroacetaldehyde (MNXM1816; chebi:27871), C2H3ClO, charge 0, SMILES O=CCCl
- Dechloroethylcyclophosphamide (MNXM7265; chebi:80558), C5H12ClN2O2P, charge 0, SMILES O=P1(NCCCl)NCCCO1
- ifosfamide (MNXM5790; chebi:5864), C7H15Cl2N2O2P, charge 0, SMILES O=P1(NCCCl)OCCCN1CCCl
EC numbers: 1.14.14.-; 1.14.14.1 (unspecific monooxygenase)

The same reaction in each source database:
- KEGG R08286: Ifosfamide <=> Dechloroethylcyclophosphamide + Chloroacetaldehyde
- ModelSEED rxn11814 (R08286): Ifosfamide = 2-Chloroethanal + 3-Dechloroethylifosfamide
